RGD1, Rgd1p (Saccharomyces cerevisiae S288c)
============================================

Lipid-related gene in the LIPID MAPS Proteome Database (LMP007025). Gene ID 852563. UniProt P38339.

Synonyms: -
Function: GTPase activating protein of RHO3 and RHO4. Acts in concert with MID2 in cell integrity, which is functionally linked to the PKC pathway. Involved in various stress responses. Required at low pH for activation of the PKC pathway. Important during mating response. {ECO:0000269 PubMed:10526184, ECO:0000269 PubMed:10590461, ECO:0000269 PubMed:11779787, ECO:0000269 PubMed:15922872, ECO:0000269 PubMed:16087742}.
Induction: Induced by stress including low pH, heat shock and oxidative shock. Basal and acid-stressed expression level is regulated by transcription factors MSN2 and MSN4 as well as the HOG pathway.
Ptm: Phosphorylated in vivo. In vitro, phosphorylated by IPL1
Ptm: Phosphorylated in vivo. In vitro, phosphorylated by IPL1. {ECO:0000269 PubMed:19779198, ECO:0000269 PubMed:23454383}.
Similarity: Contains 1 FCH domain. {ECO:0000255 PROSITE- ProRule:PRU00083}.
Similarity: Contains 1 Rho-GAP domain. {ECO:0000255 PROSITE- ProRule:PRU00172}.
Subcellular Location: Cytoplasm {ECO:0000269 PubMed:14562095, ECO:0000269 PubMed:23454383}. Note=Bud and bud neck. During isotropic bud growth in the G1 and S phases, detected at the bud tip. During cytokinesis, undetectable at the bud tip and localized at the bud neck only.
Reactome pathways: Apoptosis; Regulation of Apoptosis; Regulation of PAK-2p34 activity by PS-GAP/RHG10; Rho GTPase cycle; Signaling by Rho GTPases; Signal Transduction
GO function: phosphatidylinositol-3,5-bisphosphate binding (IDA); phosphatidylinositol-3-phosphate binding (IDA); phosphatidylinositol-4,5-bisphosphate binding (IDA); phosphatidylinositol-4-phosphate binding (IDA); phosphatidylinositol-5-phosphate binding (IDA); Rho GTPase activator activity (IDA)
GO process: osmosensory signaling pathway (IGI); positive regulation of Rho GTPase activity (IDA); response to acidic pH (IMP)
GO component: actin cortical patch (IDA); cellular bud (IDA)
Domains: FCH domain; Rho GTPase activation protein; Rho GTPase-activating protein domain